A drug group

The drug group described above: Etafenone
KEGG drug group DG00235

## Members
  D07922  Etafenone (INN)
  D01440  Etafenone hydrochloride (JAN)

## Comment
  ATC code: C01DX07
